# TauR2 regulon

Organism: Rhodopseudomonas palustris CGA009
Source: RegPrecise 3
Regulator type: Transcription factor
Size: 10 genes in 3 operons
Method: comparative genomics reconstruction; positions are relative to the first gene's start codon

Regulated operons:
- TauR2. Site: CTAGCGCCAG-(13)-ATGGAGCCAG at -186 (score 7.1). Genes: TauR2 (RPA0105): Transcriptional regulator, GntR family domain / Aspartate aminotransferase (EC 2.6.1.1).
- COG1574-COG0523-oppA-oppB-oppC-oppD-oppF. Site: CTGGCTCCAT-(13)-CTGGCGCTAG at -85 (score 9.3). Genes: COG1574 (RPA0104): Amidohydrolase; COG0523 (RPA0103): Cobalamin synthesis protein/P47K; oppA (RPA0102): Oligopeptide ABC transporter, periplasmic oligopeptide-binding protein OppA (TC 3.A.1.5.1); oppB (RPA0101): Oligopeptide transport system permease protein OppB (TC 3.A.1.5.1); oppC (RPA0100): Oligopeptide transport system permease protein OppC (TC 3.A.1.5.1); oppD (RPA0099): Oligopeptide transport ATP-binding protein OppD (TC 3.A.1.5.1); oppF (RPA0098): Oligopeptide transport ATP-binding protein OppF (TC 3.A.1.5.1).
- betB COG1012 (PutA)-COG0730. Site: CTGGCCCAAT-(13)-CTGGACCTTC at -64 (score 7.5). Genes: betB COG1012 (PutA) (RPA0112): Betaine aldehyde dehydrogenase (EC 1.2.1.8); COG0730 (RPA0111): Predicted permease, protein of unknown function DUF81.

Regulator family: GntR/MocR
Regulator locus tag: RPA0105
Regulog: TauR2 - Rhizobiales
